Organism: Homo sapiens
Source: CORUM
Purification: anti bait coimmunoprecipitation
Reference: PMID 15674334

Subunits (2):
- SP1 (Sp1 transcription factor): Transcription factor Sp1
- TP53 (tumor protein p53): Cellular tumor antigen p53

Complex: p53-SP1 complex
The authors provide evidence that p53 repressed the RECQ4 promoter by forming a complex with the transcription factor, SP1, and by regulating promoter occupancy of both itself and SP1 in concert with histone deacetylase 1 (HDAC1). The formation of this complex is camptothecin-dependent.
Functions: DNA binding; nucleus; regulation of DNA-templated transcription; regulation of RNA biosynthetic process
